3-oxo-29-noroleana-1,9(11),12-trien-2,20-dicarbonitrile
Mus musculus, Comparative Toxicogenomics Database, MeSH C581004

3-oxo-29-noroleana-1,9(11),12-trien-2,20-dicarbonitrile results in increased expression of protein:
- Cdkn1b, Pparg, Pten (PMID 28834734)

3-oxo-29-noroleana-1,9(11),12-trien-2,20-dicarbonitrile results in increased cleavage of protein:
- Casp3 (PMID 24036456)

Interactions in context:
- 3-oxo-29-noroleana-1,9(11),12-trien-2,20-dicarbonitrile inhibits the reaction [lipopolysaccharide, E coli O55-B5 results in increased expression of IL1B mRNA] (PMID 23373965)
- 3-oxo-29-noroleana-1,9(11),12-trien-2,20-dicarbonitrile inhibits the reaction [lipopolysaccharide, E coli O55-B5 results in increased expression of IL6 mRNA] (PMID 23373965)
- 3-oxo-29-noroleana-1,9(11),12-trien-2,20-dicarbonitrile inhibits the reaction [lipopolysaccharide, E coli O55-B5 results in increased phosphorylation of MAPK1 protein] (PMID 23373965)
- 3-oxo-29-noroleana-1,9(11),12-trien-2,20-dicarbonitrile inhibits the reaction [lipopolysaccharide, E coli O55-B5 results in increased phosphorylation of MAPK3 protein] (PMID 23373965)
- 3-oxo-29-noroleana-1,9(11),12-trien-2,20-dicarbonitrile inhibits the reaction [lipopolysaccharide, E coli O55-B5 results in increased phosphorylation of and affects the localization of NFKBIA protein] (PMID 23373965)
- 3-oxo-29-noroleana-1,9(11),12-trien-2,20-dicarbonitrile inhibits the reaction [lipopolysaccharide, E coli O55-B5 results in increased expression of NOS2 mRNA] (PMID 23373965)
- 3-oxo-29-noroleana-1,9(11),12-trien-2,20-dicarbonitrile inhibits the reaction [lipopolysaccharide, E coli O55-B5 results in increased expression of NOS2 protein] (PMID 23373965)
- 3-oxo-29-noroleana-1,9(11),12-trien-2,20-dicarbonitrile inhibits the reaction [lipopolysaccharide, E coli O55-B5 affects the localization of RELA protein] (PMID 23373965)
- 3-oxo-29-noroleana-1,9(11),12-trien-2,20-dicarbonitrile inhibits the reaction [lipopolysaccharide, E coli O55-B5 results in increased expression of TNF mRNA] (PMID 23373965)

Effects on cell and tissue processes:
- 3-oxo-29-noroleana-1,9(11),12-trien-2,20-dicarbonitrile results in increased apoptotic process, in Liver, Cell Line, Tumor (PMID 24036456, 28834734)
- 3-oxo-29-noroleana-1,9(11),12-trien-2,20-dicarbonitrile results in decreased cell population proliferation, in Liver, Cell Line, Tumor (PMID 24036456, 28834734)
- 3-oxo-29-noroleana-1,9(11),12-trien-2,20-dicarbonitrile inhibits the reaction [lipopolysaccharide, E coli O55-B5 results in increased nitric oxide biosynthetic process], in RAW 264.7 Cells (PMID 23373965)
